Transport systems of one family in the Transporter Classification Database ().

EncD is a cargo protein of a type 1 encapsulin nanocompartment. It may help nucleate Fe atoms in the interior of the encapsulin nanocompartment. and is present in about 47 copies/encapsulin nanocompartment (McHugh et al. 2014). The encapsulin and a cargo construct (an encB-encC-encD fusion) can be overexpressed in E. coli and in human HEK293T cells. In HEK293T in the presence of 0.5 M ferrous ammonium sulfate (Sigmund et al. 2019).
Example: EncD of Myxococcus xanthus
Substrates: iron(2+)
Protein: encD (Q1D9P3) - Encapsulin nanocompartment cargo protein EncD - Myxococcus xanthus (strain DK1622) - Encapsulin nanocompartment

Uncharacterized protein of 112 aas
Example: UP of Thermococcus kodakarensis
Protein: H8N265 - Uncharacterized protein - Corallococcus coralloides (strain ATCC 25202 / DSM 2259 / NBRC 100086 / M2) (Myxococcus coralloides)

Uncharacterized protein of 90 aas.
Example: UP of Pyxidicoccus fallax
Protein: NMO14958.1 - hypothetical protein HG543_08835 - Pyxidicoccus fallax

Uncharacterized protein of 309 aas.
Example: UP of Aureococcus anophagefferens (Harmful bloom alga)
Protein: AURANDRAFT_69236 (F0YS50) - Uncharacterized protein - Aureococcus anophagefferens (Harmful bloom alga)

The entry described above is The Bacterial/Archaeal Nanocompartment Encapsulin Shell Protein4 (BANC-SP4) Family (TC 1.S.9).